Source: MetaCyc pathway diagram

Processes:
1. a very-long-chain trans-2,3-dehydroacyl-CoA + H+ + NADPH => NADP+ + a very-long-chain 2,3,4-saturated fatty acyl CoA
   catalysed by: YDL015C [endoplasmic reticulum membrane]; AT3G55360 [endoplasmic reticulum membrane]
2. malonyl-CoA + a very-long-chain 2,3,4-saturated fatty acyl CoA => a very-long-chain oxoacyl-CoA + CO2 + coenzyme A
   catalysed by: very-long-chain 3-ketoacyl-CoA synthase; At4g34520; CER6
3. NADPH + H+ + a very-long-chain oxoacyl-CoA => a very-long-chain (3R)-3-hydroxyacyl-CoA + NADP+
   catalysed by: AT1G67730; YBR159W
4. a very-long-chain (3R)-3-hydroxyacyl-CoA => a very-long-chain trans-2,3-dehydroacyl-CoA + H2O
   catalysed by: HACD [endoplasmic reticulum membrane]; :YJL097W [endoplasmic reticulum membrane]

Pathway name: very long chain fatty acid biosynthesis I

Identifier: PWY-5080
